BioModels BIOMD0000000297: Ciliberto2003_Morphogenesis_Checkpoint

Organism: Schizosaccharomyces pombe
Publication: PMID 14691135
Annotated as: GO:0000078, GO:0009653, KEGG ko04111

This a model from the article:
Mathematical model of the morphogenesis checkpoint in budding yeast.
Ciliberto A, Novak B, Tyson JJ J. Cell Biol. [2003 Dec; Volume: 163 (Issue: 6 )] Page info: 1243-54 14691135 ,
Abstract:
The morphogenesis checkpoint in budding yeast delays progression through the cell cycle in response to stimuli that prevent bud formation. Central to the checkpoint mechanism is Swe1 kinase: normally inactive, its activation halts cell cycle progression in G2. We propose a molecular network for Swe1 control, based on published observations of budding yeast and analogous control signals in fission yeast. The proposed Swe1 network is merged with a model of cyclin-dependent kinase regulation, converted into a set of differential equations and studied by numerical simulation. The simulations accurately reproduce the phenotypes of a dozen checkpoint mutants. Among other predictions, the model attributes a new role to Hsl1, a kinase known to play a role in Swe1 degradation: Hsl1 must also be indirectly responsible for potent inhibition of Swe1 activity. The model supports the idea that the morphogenesis checkpoint, like other checkpoints, raises the cell size threshold for progression from one phase of the cell cycle to the next.
The model reproduces Fig 3 of the paper.

Compartments: compartment (size 1) GO:0005623

Species
- CDC28_Clb2_Sic1_Complex: symbol Trim; initial 0.0844107; UniProt P38634 SIC1; UniProt P24869 CLB2; UniProt Q10752 cdc28
- Clb2: symbol Clb; initial 0.184537; UniProt P24869 CLB2
- Sic1: symbol Sic; initial 0.00354918; UniProt P38634 SIC1
- Phosphorylated Cdc28_Clb2_Sic1 Complex: symbol PTrim; initial 1.40231e-05; UniProt P24869 CLB2; UniProt P38634 SIC1; UniProt Q10752 cdc28
- Phosphorylated Clb2: symbol PClb; initial 3.0203e-05; UniProt P24869 CLB2
- SBF: initial 0.124055; UniProt Q08471 MSA1
- Intermediary Enzyme: symbol IE; initial 0.522208
- Cdc20 activated: symbol Cdc20a; initial 1.43847; UniProt P26309 CDC20
- Cdc20: initial 1.17224; UniProt P26309 CDC20
- Cdh1: initial 0.992637; UniProt P53197 CDH1
- Swe1: initial 0.000315886; UniProt P32944 SWE1
- Swe1 modified: symbol Swe1M; initial 0.0183601; UniProt P32944 SWE1
- Phosphorylated Swe1: symbol PSwe1; initial 0.000205008; UniProt P32944 SWE1
- Phosphorylated Swe1M: symbol PSwe1M; initial 0.0133368; UniProt P32944 SWE1
- Mih1a: initial 0.808091; UniProt P23748 MIH1
- Mcm: initial 0.932893; UniProt P11746 MCM1
- BE: initial 0.000242962
- Cln: initial 0.053601; UniProt P20438 CLN2; UniProt P20437 CLN1
- mass: initial 0.802249

Reactions
1. Clb-Sic dissociation (dissociation): CDC28_Clb2_Sic1_Complex => Sic1 + Clb2
   rate = kdiss * Trim
   GO:0043241
2. Clb2 removal from complex (dissociation): CDC28_Clb2_Sic1_Complex => Clb2
   modifier: Cln (raises the rate)
   rate = Trim * (kdsic_prime * Cln + kdsic_doubleprime * Clb + kdsic)
   GO:0043241
3. Sic1 removal from complex (dissociation): CDC28_Clb2_Sic1_Complex => Sic1
   modifiers: Cdh1 (raises the rate), Cdc20 activated (raises the rate)
   rate = Trim * (kdclb_doubleprime * Cdh1 + kdclb_tripleprime * Cdc20a + kdclb_prime)
   GO:0043241
4. Phosphorylation of Cdc28-Clb2-Sic1 complex (phosphorylation): CDC28_Clb2_Sic1_Complex => Phosphorylated Cdc28_Clb2_Sic1 Complex
   rate = Trim * kswe
   GO:0006468
5. Complex formation (protein complex formation): Sic1 + Clb2 => CDC28_Clb2_Sic1_Complex
   rate = kass * Sic * Clb
   GO:0006461
6. Dephosphorylation of complex (dephosphorylation): Phosphorylated Cdc28_Clb2_Sic1 Complex => CDC28_Clb2_Sic1_Complex
   rate = PTrim * kmih
   GO:0006470
7. Clb2 degradation (degradation): Clb2 => (nothing)
   modifiers: Cdh1 (raises the rate), Cdc20 activated (raises the rate)
   rate = Clb * (kdclb_doubleprime * Cdh1 + kdclb_tripleprime * Cdc20a + kdclb_prime)
   GO:0030163
8. Clb2 phosphorylation (phosphorylation): Clb2 => Phosphorylated Clb2
   rate = kswe * Clb
   GO:0006468
9. Clb2 synthesis (production): (nothing) => Clb2
   modifiers: mass (raises the rate), Mcm (raises the rate)
   rate = ksclb * mass * Jm * (eps + Mcm) / (mass + Jm)
   GO:0006412
10. Clb2 dephosphorylation (dephosphorylation): Phosphorylated Clb2 => Clb2
   rate = kmih * PClb
   GO:0006470
11. SBF inhibition (inhibition): SBF => (nothing)
   modifier: Clb2 (raises the rate)
   rate = SBF * (kisbf_prime + kisbf_doubleprime * Clb) / (jisbf + SBF)
   GO:0032091
12. SBF synthesis (production): (nothing) => SBF
   modifiers: mass (raises the rate), Cln
   rate = SBFin * (kasbf_prime * mass + kasbf_doubleprime * Cln) / (jasbf + SBFin)
   GO:0006412
13. IE inhibition (inhibition): Intermediary Enzyme => (nothing)
   rate = IE * kiie / (jiie + IE)
   GO:0032091
14. IE synthesis (production): (nothing) => Intermediary Enzyme
   modifier: Clb2 (raises the rate)
   rate = kaie * IEin * Clb / (jaie + IEin)
   GO:0006412
15. Cdc20 deactivation (conversion): Cdc20 activated => Cdc20
   rate = Cdc20a * kicdc20 / (jicdc20 + Cdc20a)
16. activated Cdc20 degradation (degradation): Cdc20 activated => (nothing)
   rate = kdcdc20 * Cdc20a
   GO:0030163
17. Cdc20 activation (conversion): Cdc20 => Cdc20 activated
   modifier: Intermediary Enzyme (raises the rate)
   rate = kacdc20 * Cdc20 * IE / (jacdc20 + Cdc20)
18. Cdh1inhibition (inhibition): Cdh1 => (nothing)
   modifiers: Clb2 (raises the rate), Cln (raises the rate)
   rate = Cdh1 * (kicdh * Clb + kicdh_prime * Cln) / (jicdh + Cdh1)
   GO:0032091
19. Cdh1 synthesis (production): (nothing) => Cdh1
   modifier: Cdc20 activated (raises the rate)
   rate = Cdh1in * (Kacdh_prime + Kacdh_doubleprime * Cdc20a) / (jacdh + Cdh1in)
   GO:0006412
20. Swe1 modification (conversion): Swe1 => Swe1 modified
   rate = khsl1 * BUD * Swe1
21. Phosphorylated Swe1 modification (conversion): Phosphorylated Swe1 => Phosphorylated Swe1M
   rate = khsl1 * BUD * PSwe1
22. Swe1 phosphorylation (phosphorylation): Swe1 => Phosphorylated Swe1
   modifier: Clb2 (raises the rate)
   rate = Viwee * Swe1 * Clb / (Jiwee + Swe1)
   GO:0006468
23. Swe1M phosphorylation (phosphorylation): Swe1 modified => Phosphorylated Swe1M
   modifier: Clb2 (raises the rate)
   rate = Viwee * Swe1M * Clb / (Jiwee + Swe1M)
   GO:0006468
24. Swe1 degradation (degradation): Swe1 => (nothing)
   rate = kdswe_prime * Swe1
   GO:0030163
25. Swe1 production from its modified form (conversion): Swe1 modified => Swe1
   rate = khsl1r * Swe1M
26. PSwe1 production from its modified form (conversion): Phosphorylated Swe1M => Phosphorylated Swe1
   rate = khsl1r * PSwe1M
27. PSwe1 dephosphorylation (dephosphorylation): Phosphorylated Swe1 => Swe1
   rate = PSwe1 * Vawee / (Jawee + PSwe1)
   GO:0006470
28. PSwe1M dephosphorylation (dephosphorylation): Phosphorylated Swe1M => Swe1 modified
   rate = PSwe1M * Vawee / (Jawee + PSwe1M)
   GO:0006470
29. SBF dependent Swe1 synthesis (production): (nothing) => Swe1
   modifier: SBF (raises the rate)
   rate = ksswe * SBF
   GO:0006412
30. Swe1 synthesis (production): (nothing) => Swe1
   rate = kssweC
   GO:0006412
31. PSwe1 degradation (degradation): Phosphorylated Swe1 => (nothing)
   rate = kdswe_prime * PSwe1
   GO:0030163
32. PTrim complex dissociation (dissociation): Phosphorylated Cdc28_Clb2_Sic1 Complex => Phosphorylated Clb2 + Sic1
   rate = kdiss * PTrim
   GO:0043241
33. Sic1 dissociation from PTrim complex (dissociation): Phosphorylated Cdc28_Clb2_Sic1 Complex => Sic1
   modifiers: Cdh1 (raises the rate), Cdc20 activated (raises the rate)
   rate = PTrim * (kdclb_doubleprime * Cdh1 + kdclb_tripleprime * Cdc20a + kdclb_prime)
   GO:0043241
34. PClb dissociation from PTrim complex (dissociation): Phosphorylated Cdc28_Clb2_Sic1 Complex => Phosphorylated Clb2
   modifiers: Cln (raises the rate), Clb2 (raises the rate)
   rate = PTrim * (kdsic_prime * Cln + kdsic_doubleprime * Clb + kdsic)
   GO:0043241
35. PTrim complex formation (protein complex formation): Sic1 + Phosphorylated Clb2 => Phosphorylated Cdc28_Clb2_Sic1 Complex
   rate = kass * PClb * Sic
   GO:0006461
36. Mih1a inhibition (inhibition): Mih1a => (nothing)
   rate = Mih1a * Vimih / (jimih + Mih1a)
   GO:0032091
37. Mih1a synthesis (production): (nothing) => Mih1a
   modifier: Clb2 (raises the rate)
   rate = Vamih * Mih1 * Clb / (Jamih + Mih1)
   GO:0006412
38. Mcm inhibition (inhibition): Mcm => (nothing)
   rate = Mcm * kimcm / (jimcm + Mcm)
   GO:0032091
39. Mcm synthesis (production): (nothing) => Mcm
   modifier: Clb2 (raises the rate)
   rate = Mcmin * Clb * kamcm / (jamcm + Mcmin)
   GO:0006412
40. BE degradation (degradation): BE => (nothing)
   rate = kdbud * BE
   GO:0030163
41. BE formation (production): (nothing) => BE
   modifier: Cln (raises the rate)
   rate = ksbud * Cln
42. Sic1 degradation (degradation): Sic1 => (nothing)
   modifiers: Cln (raises the rate), Clb2 (raises the rate)
   rate = Sic * (kdsic_prime * Cln + kdsic_doubleprime * Clb + kdsic)
   GO:0030163
43. Sic1 synthesis (production): (nothing) => Sic1
   rate = kssic
   GO:0006412
44. Cln degradation (degradation): Cln => (nothing)
   rate = kdcln * Cln
   GO:0030163
45. SBF dependent Cln synthesis (production): (nothing) => Cln
   modifier: SBF (raises the rate)
   rate = kscln * SBF
   GO:0006412
46. Swe1M degradation (degradation): Swe1 modified => (nothing)
   rate = kdswe_prime * Swe1M
   GO:0030163
47. Cdc20 degradation (degradation): Cdc20 => (nothing)
   rate = kdcdc20 * Cdc20
   GO:0030163
48. Clb2 dependent Cdc20 synthesis (production): (nothing) => Cdc20
   modifier: Clb2 (raises the rate)
   rate = kscdc20_prime + kscdc20_doubleprime * Clb^4 / (jscdc20^4 + Clb^4)
   GO:0006412
49. PSwe1M degradation (degradation): Phosphorylated Swe1M => (nothing)
   rate = kdswe_doubleprime * PSwe1M
   GO:0030163
50. PClb degradation (degradation): Phosphorylated Clb2 => (nothing)
   modifiers: Cdh1 (raises the rate), Cdc20 activated (raises the rate)
   rate = PClb * (kdclb_doubleprime * Cdh1 + kdclb_tripleprime * Cdc20a + kdclb_prime)
   GO:0030163
51. cell mass: (nothing) => mass
   rate = mu * mass
   GO:0001828

Rules and equations
- kswe = kswe_prime * Swe1 + kswe_doubleprime * Swe1M + kswe_tripleprime * PSwe1
- kmih = kmih_prime * Mih_ast + kmih_doubleprime * Mih
- Swe1T = Swe1 + Swe1M + PSwe1 + PSwe1M
- IEin = IEtot - IE
- Cdh1in = Cdh1tot - Cdh1
- Mih1 = Mih1tot - Mih1a
- Mcmin = Mcmtot - Mcm
- SBFin = SBFtot - SBF

Parameters
kswe_prime = 2; kswe_doubleprime = 0.01; kswe_tripleprime = 0.2; kmih_prime = 5; Mih_ast = 0; kmih_doubleprime = 0.5; Mih = 0; IEtot = 1; Cdh1tot = 1; Mih1tot = 1; Mcmtot = 1; SBFtot = 1
kdiss = 0.1; kdsic_prime = 1; kdsic_doubleprime = 3; kdsic = 0.01; kdclb_doubleprime = 1; kdclb_tripleprime = 0.1; kdclb_prime = 0.015; kass = 300; ksclb = 0.015; Jm = 10; eps = 0.5; kisbf_prime = 1
kisbf_doubleprime = 2; jisbf = 0.01; kasbf_prime = 1; kasbf_doubleprime = 0; jasbf = 0.01; kiie = 0.04; jiie = 0.01; kaie = 0.1; jaie = 0.01; kicdc20 = 0.25; jicdc20 = 0.001; kdcdc20 = 0.1
kacdc20 = 1; jacdc20 = 0.001; kicdh = 35; kicdh_prime = 2; jicdh = 0.01; Kacdh_prime = 1; Kacdh_doubleprime = 10; jacdh = 0.01; khsl1 = 1; BUD = 0; Viwee = 1; Jiwee = 0.05
kdswe_prime = 0.007; khsl1r = 0.01; Vawee = 0.3; Jawee = 0.05; ksswe = 0.0025; kssweC = 0; Vimih = 0.3; jimih = 0.1; Vamih = 1; Jamih = 0.1; kimcm = 0.15; jimcm = 0.1
kamcm = 1; jamcm = 0.1; kdbud = 0.1; ksbud = 0.1; kssic = 0.1; kdcln = 0.1; kscln = 0.1; kscdc20_prime = 0.005; kscdc20_doubleprime = 0.3; jscdc20 = 0.3; kdswe_doubleprime = 0.05; mu = 0.005
flag = 0

Events
- event_0000002: when Clb > 0.2, set flag = 1
- event_0000004: when Clb < 0.2 and flag > 0, set BE = 0, mass = 0.5 * mass
- event_0000003: when Clb >= 0.2 or BE >= 0.6, set BUD = 1
- event_0000005: when Clb < 0.2 and BE < 0.6, set BUD = 0